Relations of Homo sapiens GALNT9 in Recon X, through Pathway Commons
The pairs below are inferred automatically from reactions and complexes. Any citations are for those, not for the pair itself.

GALNT9 catalyses a step that follows the step catalysed by SLC35A2 [PMID 8889805, 9010752, 9399569, 9562625, 9765313, 10767557 and 5 more].
GALNT9 catalyses a step that precedes the step catalysed by C1GALT1 [PMID 9765313, 10767557, 11677243, 12417297, 12507512, 12634319 and 1 more]; ENTPD4 [PMID 9556635, 9765313, 10393803, 10767557, 10858452, 12417297 and 3 more]; GCNT1 [PMID 9765313, 9915862, 10767557, 12417297, 12507512, 12634319 and 1 more]; ST6GALNAC1 [PMID 9765313, 10767557, 12417297, 12507512, 12634319, 15147861].
GALNT9 controls consumption of UDP-N-acetyl-D-galactosamine(2-) [PMID 9295285, 9394011, 9765313, 10767557, 12417297, 12507512 and 3 more].
GALNT9 controls production of Tn antigen [PMID 9765313, 10767557, 12417297, 12507512, 12634319, 15147861]; UDP(3-) [PMID 9295285, 9394011, 9765313, 10767557, 12417297, 12507512 and 3 more].